Improved succinic acid production through the reconstruction of methanol dissimilation in Escherichia coli
Improved succinic acid production through the reconstruction of methanol dissimilation in Escherichia coli. Feng Guo, et al. Bioresour Bioprocess. 2022 Dec;9(1):62. PMC10991533, F1

Diagram showing the metabolic pathway of succinic acid of engineered E. coli under anaerobic condition. The dissimilation metabolic pathway of methanol and formate and a new pathway of fixing CO2 were introduced. G6P glucose-6-phosphate, G3P 3-phosphate-glyceraldehyde, PEP phosphoenolpyruvic acid, OAA oxaloacetate, PYC pyruvate, Mdh methanol dehydrogenase, Fdh formate dehydrogenase, Pyc pyruvate carboxylase

Text mining of the figure suggests these Homo sapiens genes: MAL
